Toll-like receptor signaling pathway: recognition of pathogens through TLR ultimately triggers signaling through the NFKB pathway, consequently leading to gene activation and production of pro-inflammatory cytokines/chemokines
Immunostimulation by Synthetic Lipopeptide-Based Vaccine Candidates: Structure-Activity Relationships. Mehfuz Zaman, et al. Front Immunol. 2013;4:318. PMC3793171, F4

Toll-like receptor signaling pathway: recognition of pathogens through TLR ultimately triggers signaling through the NF-κB pathway, consequently leading to gene activation and production of pro-inflammatory cytokines/chemokines.
